Type: chemical
Organism: Homo sapiens

Targets:
[this chemical] down-regulates the activity of CHRM1 by chemical inhibition. PMID 19653626
[this chemical] down-regulates the activity of CHRM2 by chemical inhibition. PMID 19653626
[this chemical] down-regulates the activity of CHRM3 by chemical inhibition. PMID 19653626

Regulator: aclidinium
Identifier: CHEBI:65346